Reaction catalysed:
- RNA(n+1) + phosphate = RNA(n) + a ribonucleoside 5'-diphosphate
Rhea reactions: RNA(n+1) + phosphate = RNA(n) + a ribonucleoside 5'-diphosphate (RHEA:22096)
Cofactors recorded on its proteins: Mg(2+) (776), Mn(2+) (1)

Swiss-Prot proteins (783 in 778 organisms):
- Acaryochloris marina (strain MBIC 11017): pnp (B0C1M5)
- Acetivibrio thermocellus (strain ATCC 27405 / DSM 1237 / JCM 9322 / NBRC 103400 / NCIMB 10682 / NRRL B-4536 / VPI 7372) (Clostridium thermocellum): pnp (A3DCH7)
- Acholeplasma laidlawii (strain PG-8A): pnp (A9NGE2)
- Acidiphilium cryptum (strain JF-5): pnp (A5FVG2)
- Acidithiobacillus ferrooxidans (strain ATCC 23270 / DSM 14882 / CIP 104768 / NCIMB 8455) (Ferrobacillus ferrooxidans (strain ATCC 23270)): pnp (B7J4D8)
- Acidithiobacillus ferrooxidans (strain ATCC 53993 / BNL-5-31) (Leptospirillum ferrooxidans (ATCC 53993)): pnp (B5EMD4)
- Acidobacterium capsulatum (strain ATCC 51196 / DSM 11244 / BCRC 80197 / JCM 7670 / NBRC 15755 / NCIMB 13165 / 161): pnp (C1F8M1)
- Acidothermus cellulolyticus (strain ATCC 43068 / DSM 8971 / 11B): pnp (A0LV20)
- Acidovorax ebreus (strain TPSY) (Diaphorobacter sp. (strain TPSY)): pnp (B9MEL0)
- Acidovorax sp. (strain JS42): pnp (A1W4L8)
- Acinetobacter baumannii (strain AB0057): pnp (B7I3U1)
- Acinetobacter baumannii (strain AB307-0294): pnp (B7H0Z1)
- Acinetobacter baumannii (strain ACICU): pnp (B2I2Q0)
- Acinetobacter baumannii (strain ATCC 17978 / DSM 105126 / CIP 53.77 / LMG 1025 / NCDC KC755 / 5377): pnp (A3M1M7)
- Acinetobacter baumannii (strain AYE): pnp (B0VEA3)
- Acinetobacter baumannii (strain SDF): pnp (B0VLR7)
- Acinetobacter baylyi (strain ATCC 33305 / BD413 / ADP1): pnp (Q6FF12)
- Actinobacillus pleuropneumoniae serotype 3 (strain JL03): pnp (B0BUD5)
- Actinobacillus pleuropneumoniae serotype 5b (strain L20): pnp (A3MZU3)
- Actinobacillus pleuropneumoniae serotype 7 (strain AP76): pnp (B3GXC1)
- Actinobacillus succinogenes (strain ATCC 55618 / DSM 22257 / CCUG 43843 / 130Z): pnp (A6VR10)
- Aeromonas hydrophila subsp. hydrophila (strain ATCC 7966 / DSM 30187 / BCRC 13018 / CCUG 14551 / JCM 1027 / KCTC 2358 / NCIMB 9240 / NCTC 8049): pnp (A0KND9)
- Aeromonas salmonicida (strain A449): pnp (A4SJR9)
- Afipia carboxidovorans (strain ATCC 49405 / DSM 1227 / KCTC 32145 / OM5) (Oligotropha carboxidovorans): pnp (B6JCR8)
- Agrobacterium fabrum (strain C58 / ATCC 33970) (Agrobacterium tumefaciens (strain C58)): pnp (A9CKQ7)
- Akkermansia muciniphila (strain ATCC BAA-835 / DSM 22959 / JCM 33894 / BCRC 81048 / CCUG 64013 / CIP 107961 / Muc): pnp (B2UNA9)
- Albidiferax ferrireducens (strain ATCC BAA-621 / DSM 15236 / T118) (Rhodoferax ferrireducens): pnp (Q21YD1)
- Alcanivorax borkumensis (strain ATCC 700651 / DSM 11573 / NCIMB 13689 / SK2): pnp (Q0VSR7)
- Aliarcobacter butzleri (strain RM4018) (Arcobacter butzleri): pnp (A8EU19)
- Aliivibrio fischeri (strain ATCC 700601 / ES114) (Vibrio fischeri): pnp (Q5E7L1)
- Aliivibrio fischeri (strain MJ11) (Vibrio fischeri): pnp (B5FA83)
- Aliivibrio salmonicida (strain LFI1238) (Vibrio salmonicida (strain LFI1238)): pnp (B6ENE6)
- Alkalilimnicola ehrlichii (strain ATCC BAA-1101 / DSM 17681 / MLHE-1): pnp (Q0A7A1)
- Alkaliphilus metalliredigens (strain QYMF): pnp1 (A6TM00), pnp2 (A6TM05), pnp3 (A6TNZ5), pnp4 (A6TRK1)
- Alkaliphilus oremlandii (strain OhILAs) (Clostridium oremlandii (strain OhILAs)): pnp (A8MFB4)
- Amoebophilus asiaticus (strain 5a2): pnp (B3EU51)
- Anaeromyxobacter dehalogenans (strain 2CP-C): pnp (Q2IQ01)
- Anaeromyxobacter dehalogenans (strain ATCC BAA-258 / DSM 21875 / 2CP-1): pnp (B8JFZ1)
- Anaeromyxobacter sp. (strain Fw109-5): pnp (A7H9F8)
- Anaeromyxobacter sp. (strain K): pnp (B4UHG5)
- Anaplasma marginale (strain Florida): pnp (B9KIE3)
- Anaplasma marginale (strain St. Maries): pnp (Q5PAY0)
- Anaplasma phagocytophilum (strain HZ): pnp (Q2GJV5)
- Anoxybacillus flavithermus (strain DSM 21510 / WK1): pnp (B7GG69)
- Aquifex aeolicus (strain VF5): pnp (O66593)
- Arabidopsis thaliana (Mouse-ear cress): PNP1 (Q8GZQ3), PNP2 (Q9S7G6)
- Aromatoleum aromaticum (strain DSM 19018 / LMG 30748 / EbN1) (Azoarcus sp. (strain EbN1)): pnp (Q5NZR7)
- Arthrobacter sp. (strain FB24): pnp (A0JUV8)
- Aster yellows witches'-broom phytoplasma (strain AYWB): pnp (Q2NJ06)
- Azoarcus olearius: pnp (A1K7B5)
- Azobacteroides pseudotrichonymphae genomovar. CFP2: pnp (B6YRB0)
- Azorhizobium caulinodans (strain ATCC 43989 / DSM 5975 / JCM 20966 / LMG 6465 / NBRC 14845 / NCIMB 13405 / ORS 571): pnp (A8IGA3)
- Azotobacter vinelandii (strain DJ / ATCC BAA-1303): pnp (C1DFK5)
- Bacillus anthracis: pnp (Q81WM8)
- Bacillus anthracis (strain A0248): pnp (C3P5L0)
- Bacillus anthracis (strain CDC 684 / NRRL 3495): pnp (C3L7C0)
- Bacillus cereus (strain 03BB102): pnp (C1EP29)
- Bacillus cereus (strain AH187): pnp (B7HLE0)
- Bacillus cereus (strain AH820): pnp (B7JJ84)
- Bacillus cereus (strain ATCC 10987 / NRS 248): pnp (Q732R5)
- Bacillus cereus (strain ATCC 14579 / DSM 31 / CCUG 7414 / JCM 2152 / NBRC 15305 / NCIMB 9373 / NCTC 2599 / NRRL B-3711): pnp (Q819Z1)
- Bacillus cereus (strain B4264): pnp (B7HDT0)
- Bacillus cereus (strain G9842): pnp (B7IUG5)
- Bacillus cereus (strain Q1): pnp (B9IV96)
- Bacillus cereus (strain ZK / E33L): pnp (Q636L9)
- Bacillus cytotoxicus (strain DSM 22905 / CIP 110041 / 391-98 / NVH 391-98): pnp (A7GRD7)
- Bacillus licheniformis (strain ATCC 14580 / DSM 13 / JCM 2505 / CCUG 7422 / NBRC 12200 / NCIMB 9375 / NCTC 10341 / NRRL NRS-1264 / Gibson 46): pnp (Q65JH5)
- Bacillus mycoides (strain KBAB4) (Bacillus weihenstephanensis): pnp (A9VT44)
- Bacillus pumilus (strain SAFR-032): pnp (A8FDD7)
- Bacillus subtilis (strain 168): pnp (P50849)
- Bacillus thuringiensis (strain Al Hakam): pnp (A0RHH8)
- Bacillus thuringiensis subsp. konkukian (strain 97-27): pnp (Q6HF08)
- Bacillus velezensis (strain DSM 23117 / BGSC 10A6 / LMG 26770 / FZB42) (Bacillus amyloliquefaciens subsp. plantarum): pnp (A7Z4U0)
- Bacteroides fragilis (strain ATCC 25285 / DSM 2151 / CCUG 4856 / JCM 11019 / LMG 10263 / NCTC 9343 / Onslow / VPI 2553 / EN-2): pnp (Q5L7Z7)
- Bacteroides fragilis (strain YCH46): pnp (Q64N73)
- Bacteroides thetaiotaomicron (strain ATCC 29148 / DSM 2079 / JCM 5827 / CCUG 10774 / NCTC 10582 / VPI-5482 / E50): pnp (Q8A4N6)
- Bartonella bacilliformis (strain ATCC 35685 / KC583 / Herrer 020/F12,63): pnp (A1UU54)
- Bartonella henselae (strain ATCC 49882 / DSM 28221 / CCUG 30454 / Houston 1) (Rochalimaea henselae): pnp (Q6G5F8)
- Bartonella quintana (strain Toulouse) (Rochalimaea quintana): pnp (Q6G0P7)
- Bartonella tribocorum (strain DSM 28219 / CCUG 45778 / CIP 105476 / IBS 506): pnp (A9IMR9)
- Baumannia cicadellinicola subsp. Homalodisca coagulata: pnp (Q1LSL2)
- Bdellovibrio bacteriovorus (strain ATCC 15356 / DSM 50701 / NCIMB 9529 / HD100): pnp (Q6MMS2)
- Beijerinckia indica subsp. indica (strain ATCC 9039 / DSM 1715 / NCIMB 8712): pnp (B2ICY4)
- Beutenbergia cavernae (strain ATCC BAA-8 / DSM 12333 / CCUG 43141 / JCM 11478 / NBRC 16432 / NCIMB 13614 / HKI 0122): pnp (C5BWR2)
- Bifidobacterium adolescentis (strain ATCC 15703 / DSM 20083 / NCTC 11814 / E194a): pnp (A1A008)
- Bifidobacterium animalis subsp. lactis (strain AD011): pnp (B8DVV8)
- Bifidobacterium longum (strain DJO10A): pnp (B3DPX0)
- Bifidobacterium longum (strain NCC 2705): pnp (Q8G447)
- Bifidobacterium longum subsp. infantis (strain ATCC 15697 / DSM 20088 / JCM 1222 / NCTC 11817 / S12): pnp (B7GNH2)
- Blochmanniella floridana: pnp (Q7VQM0)
- Blochmanniella pennsylvanica (strain BPEN): pnp (Q493T3)
- Bordetella avium (strain 197N): pnp (Q2KWI6)
- Bordetella bronchiseptica (strain ATCC BAA-588 / NCTC 13252 / RB50) (Alcaligenes bronchisepticus): pnp (Q7WCQ0)
- Bordetella parapertussis (strain 12822 / ATCC BAA-587 / NCTC 13253): pnp (Q7W570)
- Bordetella pertussis (strain Tohama I / ATCC BAA-589 / NCTC 13251): pnp (Q7VZU0)
- Bordetella petrii (strain ATCC BAA-461 / DSM 12804 / CCUG 43448 / CIP 107267 / Se-1111R): pnp (A9IGJ9)
- Borrelia duttonii (strain Ly): pnp (B5RMZ9)
- Borrelia garinii subsp. bavariensis (strain ATCC BAA-2496 / DSM 23469 / PBi) (Borreliella bavariensis): pnp (Q65ZW8)
- Borrelia hermsii (strain HS1 / DAH): pnp (B2S1E9)
- Borrelia recurrentis (strain A1): pnp (B5RQE3)
- Borrelia turicatae (strain 91E135): pnp (A1R0N0)
- Borreliella afzelii (strain PKo) (Borrelia afzelii): pnp (Q0SM46)
- Borreliella burgdorferi (strain ATCC 35210 / DSM 4680 / CIP 102532 / B31) (Borrelia burgdorferi): pnp (O51745)
- Borreliella burgdorferi (strain ZS7) (Borrelia burgdorferi): pnp (B7J0Q1)
- Brachyspira hyodysenteriae (strain ATCC 49526 / WA1): pnp (C0R0E0)
- Bradyrhizobium diazoefficiens (strain JCM 10833 / BCRC 13528 / IAM 13628 / NBRC 14792 / USDA 110): pnp (Q89WB3)
- Bradyrhizobium sp. (strain BTAi1 / ATCC BAA-1182): pnp (A5E870)
- Bradyrhizobium sp. (strain ORS 278): pnp (A4YJF3)
- Brevibacillus brevis (strain 47 / JCM 6285 / NBRC 100599): pnp (C0ZF43)
- Brucella abortus (strain 2308): pnp (Q2YQR3)
- Brucella abortus (strain S19): pnp (B2S9G0)
- Brucella abortus biovar 1 (strain 9-941): pnp (Q57A96)
- Brucella anthropi (strain ATCC 49188 / DSM 6882 / CCUG 24695 / JCM 21032 / LMG 3331 / NBRC 15819 / NCTC 12168 / Alc 37) (Ochrobactrum anthropi): pnp (A6WWW1)
- Brucella canis (strain ATCC 23365 / NCTC 10854 / RM-666): pnp (A9M9Z8)
- Brucella melitensis biotype 1 (strain ATCC 23456 / CCUG 17765 / NCTC 10094 / 16M): pnp (Q8YEB7)
- Brucella melitensis biotype 2 (strain ATCC 23457): pnp (C0RG51)
- Brucella ovis (strain ATCC 25840 / 63/290 / NCTC 10512): pnp (A5VTB6)
- Brucella suis (strain ATCC 23445 / NCTC 10510): pnp (B0CK15)
- Brucella suis biovar 1 (strain 1330): pnp (Q8FXS9)
- Buchnera aphidicola subsp. Acyrthosiphon pisum (strain 5A): pnp (B8D9F8)
- Buchnera aphidicola subsp. Acyrthosiphon pisum (strain APS) (Acyrthosiphon pisum symbiotic bacterium): pnp (P57454)
- Buchnera aphidicola subsp. Acyrthosiphon pisum (strain Tuc7): pnp (B8D7R0)
- Buchnera aphidicola subsp. Baizongia pistaciae (strain Bp): pnp (Q89AF8)
- Buchnera aphidicola subsp. Cinara cedri (strain Cc): pnp (Q057K3)
- Buchnera aphidicola subsp. Schizaphis graminum (strain Sg): pnp (Q8K9H5)
- Burkholderia ambifaria (strain ATCC BAA-244 / DSM 16087 / CCUG 44356 / LMG 19182 / AMMD) (Burkholderia cepacia (strain AMMD)): pnp (Q0BDC6)
- Burkholderia ambifaria (strain MC40-6): pnp (B1YTR1)
- Burkholderia cenocepacia (strain ATCC BAA-245 / DSM 16553 / LMG 16656 / NCTC 13227 / J2315 / CF5610) (Burkholderia cepacia (strain J2315)): pnp (B4E5M6)
- Burkholderia cenocepacia (strain HI2424): pnp (A0K927)
- Burkholderia lata (strain ATCC 17760 / DSM 23089 / LMG 22485 / NCIMB 9086 / R18194 / 383): pnp (Q39EE1)
- Burkholderia mallei (strain ATCC 23344): pnp (Q62IN1)
- Burkholderia mallei (strain NCTC 10229): pnp (A2S463)
- Burkholderia mallei (strain NCTC 10247): pnp (A3MI97)
- Burkholderia mallei (strain SAVP1): pnp (A1V2L2)
- Burkholderia multivorans (strain ATCC 17616 / 249): pnp (A9AJP0)
- Burkholderia orbicola (strain AU 1054): pnp (Q1BV09)
- Burkholderia orbicola (strain MC0-3): pnp (B1JVP5)
- Burkholderia pseudomallei (strain 1106a): pnp (A3NTA2)
- Burkholderia pseudomallei (strain 1710b): pnp (Q3JUB3)
- Burkholderia pseudomallei (strain 668): pnp (A3N7L3)
- Burkholderia pseudomallei (strain K96243): pnp (Q63VN7)
- Burkholderia thailandensis (strain ATCC 700388 / DSM 13276 / CCUG 48851 / CIP 106301 / E264): pnp (Q2SZN9)
- Burkholderia vietnamiensis (strain G4 / LMG 22486) (Burkholderia cepacia (strain R1808)): pnp (A4JGD4)
- Caldanaerobacter subterraneus subsp. tengcongensis (strain DSM 15242 / JCM 11007 / NBRC 100824 / MB4) (Thermoanaerobacter tengcongensis): pnp (Q8RA43)
- Caldicellulosiruptor bescii (strain ATCC BAA-1888 / DSM 6725 / KCTC 15123 / Z-1320) (Anaerocellum thermophilum): pnp (B9MR54)
- Caldicellulosiruptor saccharolyticus (strain ATCC 43494 / DSM 8903 / Tp8T 6331): pnp (A4XL64)
- Campylobacter concisus (strain 13826): pnp (A7ZEX0)
- Campylobacter curvus (strain 525.92): pnp (A7GX79)
- Campylobacter fetus subsp. fetus (strain 82-40): pnp (A0RQD0)
- Campylobacter hominis (strain ATCC BAA-381 / DSM 21671 / CCUG 45161 / LMG 19568 / NCTC 13146 / CH001A): pnp (A7I002)
- Campylobacter jejuni (strain RM1221): pnp (Q5HTK8)
- Campylobacter jejuni subsp. doylei (strain ATCC BAA-1458 / RM4099 / 269.97): pnp (A7H2C7)
- Campylobacter jejuni subsp. jejuni serotype O:2 (strain ATCC 700819 / NCTC 11168): pnp (Q0P903)
- Campylobacter jejuni subsp. jejuni serotype O:23/36 (strain 81-176): pnp (A1W0N8)
- Campylobacter jejuni subsp. jejuni serotype O:6 (strain 81116 / NCTC 11828): pnp (A8FMV9)
- Campylobacter lari (strain RM2100 / D67 / ATCC BAA-1060): pnp (B9KFM1)
- Carboxydothermus hydrogenoformans (strain ATCC BAA-161 / DSM 6008 / Z-2901): pnp (Q3ABA6)
- Caulobacter sp. (strain K31): pnp (B0T175)
- Caulobacter vibrioides (strain ATCC 19089 / CIP 103742 / CB 15) (Caulobacter crescentus): pnp (Q9AC32)
- Caulobacter vibrioides (strain NA1000 / CB15N) (Caulobacter crescentus): pnp (B8GWZ0)
- Cellvibrio japonicus (strain Ueda107) (Pseudomonas fluorescens subsp. cellulosa): pnp (B3PIA0)
- Cereibacter sphaeroides (strain ATCC 17023 / DSM 158 / JCM 6121 / CCUG 31486 / LMG 2827 / NBRC 12203 / NCIMB 8253 / ATH 2.4.1.) (Rhodobacter sphaeroides): pnp (Q3IYT7)
- Cereibacter sphaeroides (strain ATCC 17025 / ATH 2.4.3) (Rhodobacter sphaeroides): pnp (A4WWP0)
- Cereibacter sphaeroides (strain ATCC 17029 / ATH 2.4.9) (Rhodobacter sphaeroides): pnp (A3PNG0)
- Cereibacter sphaeroides (strain KD131 / KCTC 12085) (Rhodobacter sphaeroides): pnp (B9KP47)
- Chelativorans sp. (strain BNC1): pnp (Q11BC3)
- Chlamydia abortus (strain DSM 27085 / S26/3) (Chlamydophila abortus): pnp (Q5L5B4)
- Chlamydia caviae (strain ATCC VR-813 / DSM 19441 / 03DC25 / GPIC) (Chlamydophila caviae): pnp (Q822C1)
- Chlamydia felis (strain Fe/C-56) (Chlamydophila felis): pnp (Q255L4)
- Chlamydia muridarum (strain MoPn / Nigg): pnp (Q9PL77)
- Chlamydia pneumoniae (Chlamydophila pneumoniae): pnp (Q9Z6R0)
- Chlamydia trachomatis serovar A (strain ATCC VR-571B / DSM 19440 / HAR-13): pnp (Q3KKJ7)
- Chlamydia trachomatis serovar D (strain ATCC VR-885 / DSM 19411 / UW-3/Cx): pnp (O84849)
- Chlamydia trachomatis serovar L2 (strain ATCC VR-902B / DSM 19102 / 434/Bu): pnp (B0B971)
- Chlamydia trachomatis serovar L2b (strain UCH-1/proctitis): pnp (B0BAV0)
- Chlorobaculum parvum (strain DSM 263 / NCIMB 8327) (Chlorobium vibrioforme subsp. thiosulfatophilum): pnp (B3QM09)
- Chlorobaculum tepidum (strain ATCC 49652 / DSM 12025 / NBRC 103806 / TLS) (Chlorobium tepidum): pnp (Q8KBY3)
- Chlorobium chlorochromatii (strain CaD3): pnp (Q3APY4)
- Chlorobium limicola (strain DSM 245 / NBRC 103803 / 6330): pnp (B3EH06)
- Chlorobium luteolum (strain DSM 273 / BCRC 81028 / 2530) (Pelodictyon luteolum): pnp (Q3B2E2)
- Chlorobium phaeobacteroides (strain BS1): pnp (B3EMN6)
- Chlorobium phaeobacteroides (strain DSM 266 / SMG 266 / 2430): pnp (A1BDY1)
- Chlorobium phaeovibrioides (strain DSM 265 / 1930) (Prosthecochloris vibrioformis (strain DSM 265)): pnp (A4SG26)
- Chloroflexus aggregans (strain MD-66 / DSM 9485): pnp (B8G3Z1)
- Chloroflexus aurantiacus (strain ATCC 29364 / DSM 637 / Y-400-fl): pnp (B9LH03)
- Chloroflexus aurantiacus (strain ATCC 29366 / DSM 635 / J-10-fl): pnp (A9WEJ7)
- Chloroherpeton thalassium (strain ATCC 35110 / GB-78): pnp (B3QY14)
- Christiangramia forsetii (strain DSM 17595 / CGMCC 1.15422 / KT0803) (Gramella forsetii): pnp (A0LYC0)
- Chromobacterium violaceum (strain ATCC 12472 / DSM 30191 / JCM 1249 / CCUG 213 / NBRC 12614 / NCIMB 9131 / NCTC 9757 / MK): pnp (Q7NY10)
- Chromohalobacter israelensis (strain ATCC BAA-138 / DSM 3043 / CIP 106854 / NCIMB 13768 / 1H11) (Chromohalobacter salexigens): pnp (Q1QSZ4)
- Citrifermentans bemidjiense (strain ATCC BAA-1014 / DSM 16622 / JCM 12645 / Bem) (Geobacter bemidjiensis): pnp (B5EI63)
- Citrobacter koseri (strain ATCC BAA-895 / CDC 4225-83 / SGSC4696): pnp (A8AQ53)
- Clavibacter michiganensis subsp. michiganensis (strain NCPPB 382): pnp (A5CSN9)
- Clavibacter sepedonicus (Clavibacter michiganensis subsp. sepedonicus): pnp (B0RGW7)
- Clostridioides difficile (strain 630) (Peptoclostridium difficile): pnp (Q18BI4)
- Clostridium acetobutylicum (strain ATCC 824 / DSM 792 / JCM 1419 / IAM 19013 / LMG 5710 / NBRC 13948 / NRRL B-527 / VKM B-1787 / 2291 / W): pnp (Q97I45)
- Clostridium beijerinckii (strain ATCC 51743 / NCIMB 8052) (Clostridium acetobutylicum): pnp (A6LSR0)
- Clostridium botulinum (strain 657 / Type Ba4): pnp (C3L0B0)
- Clostridium botulinum (strain ATCC 19397 / Type A): pnp (A7FVY7)
- Clostridium botulinum (strain Alaska E43 / Type E3): pnp (B2V4H5)
- Clostridium botulinum (strain Eklund 17B / Type B): pnp (B2TJ61)
- Clostridium botulinum (strain Hall / ATCC 3502 / NCTC 13319 / Type A): pnp (A5I4I7)
- Clostridium botulinum (strain Kyoto / Type A2): pnp (C1FS53)
- Clostridium botulinum (strain Langeland / NCTC 10281 / Type F): pnp (A7GG00)
- Clostridium botulinum (strain Loch Maree / Type A3): pnp (B1KWK1)
- Clostridium botulinum (strain Okra / Type B1): pnp (B1II43)
- Clostridium kluyveri (strain ATCC 8527 / DSM 555 / NBRC 12016 / NCIMB 10680 / K1): pnp (A5N848)
- Clostridium kluyveri (strain NBRC 12016): pnp (B9E1K8)
- Clostridium novyi (strain NT): pnp (A0Q0Q1)
- Clostridium perfringens (strain 13 / Type A): pnp (Q8XJS4)
- Clostridium perfringens (strain ATCC 13124 / DSM 756 / JCM 1290 / NCIMB 6125 / NCTC 8237 / Type A): pnp (Q0TPS3)
- Clostridium perfringens (strain SM101 / Type A): pnp (Q0SSE0)
- Clostridium tetani (strain Massachusetts / E88): pnp (Q895J3)
- Colwellia psychrerythraea (strain 34H / ATCC BAA-681) (Vibrio psychroerythus): pnp (Q482T5)
- Coprothermobacter proteolyticus (strain ATCC 35245 / DSM 5265 / OCM 4 / BT): pnp (B5Y8I4)
- Corynebacterium aurimucosum (strain ATCC 700975 / DSM 44827 / CIP 107346 / CN-1) (Corynebacterium nigricans): pnp (C3PH09)
- Corynebacterium diphtheriae (strain ATCC 700971 / NCTC 13129 / Biotype gravis): pnp (Q6NGP1)
- Corynebacterium efficiens (strain DSM 44549 / YS-314 / AJ 12310 / JCM 11189 / NBRC 100395): pnp (Q8FPB7)
- Corynebacterium glutamicum (strain ATCC 13032 / DSM 20300 / JCM 1318 / BCRC 11384 / CCUG 27702 / LMG 3730 / NBRC 12168 / NCIMB 10025 / NRRL B-2784 / 534): pnp (Q8NP50)
- Corynebacterium glutamicum (strain R): pnp (A4QEY2)
- Corynebacterium jeikeium (strain K411): pnp (Q4JV61)
- Corynebacterium kroppenstedtii (strain DSM 44385 / JCM 11950 / CIP 105744 / CCUG 35717): pnp (C4LJ74)
- Corynebacterium urealyticum (strain ATCC 43042 / DSM 7109): pnp (B1VDC1)
- Coxiella burnetii (strain CbuG_Q212) (Coxiella burnetii (strain Q212)): pnp (B6J0K5)
- Coxiella burnetii (strain CbuK_Q154) (Coxiella burnetii (strain Q154)): pnp (B6J6S7)
- Coxiella burnetii (strain Dugway 5J108-111): pnp (A9KFK6)
- Coxiella burnetii (strain RSA 331 / Henzerling II): pnp (A9ND62)
- Coxiella burnetii (strain RSA 493 / Nine Mile phase I): pnp (Q83D87)
- Crocosphaera subtropica (strain ATCC 51142 / BH68) (Cyanothece sp. (strain ATCC 51142)): pnp (B1WQ52)
- Cronobacter sakazakii (strain ATCC BAA-894) (Enterobacter sakazakii): pnp (A7MIN6)
- Cupriavidus metallidurans (strain ATCC 43123 / DSM 2839 / NBRC 102507 / CH34) (Ralstonia metallidurans): pnp (Q1LPW7)
- Cupriavidus necator (strain ATCC 17699 / DSM 428 / KCTC 22496 / NCIMB 10442 / H16 / Stanier 337) (Ralstonia eutropha): pnp (Q0KCT4)
- Cupriavidus pinatubonensis (strain JMP 134 / LMG 1197) (Cupriavidus necator (strain JMP 134)): pnp (Q473U7)
- Cupriavidus taiwanensis (strain DSM 17343 / BCRC 17206 / CCUG 44338 / CIP 107171 / LMG 19424 / R1) (Ralstonia taiwanensis (strain LMG 19424)): pnp (B3R3W3)
- Cutibacterium acnes (strain DSM 16379 / KPA171202) (Propionibacterium acnes): pnp (Q6A7P6)
- Cyanothece sp. (strain PCC 7425 / ATCC 29141): pnp (B8HXN3)
- Cytophaga hutchinsonii (strain ATCC 33406 / DSM 1761 / CIP 103989 / NBRC 15051 / NCIMB 9469 / D465): pnp (Q11U61)
- Dechloromonas aromatica (strain RCB): pnp (Q47D98)
- Dehalococcoides mccartyi (strain ATCC BAA-2100 / JCM 16839 / KCTC 5957 / BAV1): pnp (A5FQT2)
- Dehalococcoides mccartyi (strain ATCC BAA-2266 / KCTC 15142 / 195) (Dehalococcoides ethenogenes (strain 195)): pnp (Q3Z7V6)
- Dehalococcoides mccartyi (strain CBDB1): pnp (Q3ZXV6)
- Deinococcus deserti (strain DSM 17065 / CIP 109153 / LMG 22923 / VCD115): pnp (C1CXB5)
- Deinococcus geothermalis (strain DSM 11300 / CIP 105573 / AG-3a): pnp (Q1J1D0)
- Deinococcus radiodurans (strain ATCC 13939 / DSM 20539 / JCM 16871 / CCUG 27074 / LMG 4051 / NBRC 15346 / NCIMB 9279 / VKM B-1422 / R1): pnp (Q9RSR1)
- Delftia acidovorans (strain DSM 14801 / SPH-1): pnp (A9BNB8)
- Desulfatibacillum aliphaticivorans: pnp (B8FCZ0)
- Desulfitobacterium hafniense (strain DSM 10664 / DCB-2): pnp (B8FR00)
- Desulfitobacterium hafniense (strain Y51): pnp (Q24UJ4)
- Desulforamulus reducens (strain ATCC BAA-1160 / DSM 100696 / MI-1) (Desulfotomaculum reducens): pnp (A4J5W6)
- Desulforapulum autotrophicum (strain ATCC 43914 / DSM 3382 / VKM B-1955 / HRM2) (Desulfobacterium autotrophicum): pnp (C0QHM6)
- Desulforudis audaxviator (strain MP104C): pnp (B1I393)
- Desulfosudis oleivorans (strain DSM 6200 / JCM 39069 / Hxd3) (Desulfococcus oleovorans): pnp (A8ZZ59)
- Desulfotalea psychrophila (strain LSv54 / DSM 12343): pnp (Q6AJY9)
- Desulfovibrio desulfuricans (strain ATCC 27774 / DSM 6949 / MB): pnp (B8J1X9)
- Dichelobacter nodosus (strain VCS1703A): pnp (A5EXU0)
- Dictyoglomus thermophilum (strain ATCC 35947 / DSM 3960 / H-6-12): pnp (B5YEB0)
- Dictyoglomus turgidum (strain DSM 6724 / Z-1310): pnp (B8E2S5)
- Dinoroseobacter shibae (strain DSM 16493 / NCIMB 14021 / DFL 12): pnp (A8LKE7)
- Ectopseudomonas mendocina (strain ymp) (Pseudomonas mendocina): pnp (A4XYD6)
- Edwardsiella ictaluri (strain 93-146): pnp (C5BFC1)
- Ehrlichia canis (strain Jake): pnp (Q3YSC4)
- Ehrlichia chaffeensis (strain ATCC CRL-10679 / Arkansas): pnp (Q2GGA4)
- Ehrlichia ruminantium (strain Gardel): pnp (Q5FHK5)
- Ehrlichia ruminantium (strain Welgevonden): pnp (Q5HBH6)
- Ehrlichia sennetsu (strain ATCC VR-367 / Miyayama) (Neorickettsia sennetsu): pnp (Q2GEY8)
- Elusimicrobium minutum (strain Pei191): pnp (B2KDX2)
- Endomicrobium trichonymphae: pnp (B1GZG8)
- Enterobacter sp. (strain 638): pnp (A4WEX9)
- Enterococcus faecalis (strain ATCC 700802 / V583): pnp (Q82ZJ2)
- Erwinia tasmaniensis (strain DSM 17950 / CFBP 7177 / CIP 109463 / NCPPB 4357 / Et1/99): pnp (B2VGN7)
- Erythrobacter litoralis (strain HTCC2594): pnp (Q2NBZ2)
- Escherichia coli (strain 55989 / EAEC): pnp (B7LH99)
- Escherichia coli (strain ATCC 8739 / DSM 1576 / NBRC 3972 / NCIMB 8545 / WDCM 00012 / Crooks): pnp (B1IQV7)
- Escherichia coli (strain K12 / DH10B): pnp (B1XGX6)
- Escherichia coli (strain K12 / MC4100 / BW2952): pnp (C4ZSQ5)
- Escherichia coli (strain K12): pnp (P05055)
- Escherichia coli (strain SE11): pnp (B6I1N9)
- Escherichia coli (strain SMS-3-5 / SECEC): pnp (B1LFR6)
- Escherichia coli (strain UTI89 / UPEC): pnp (Q1R6H4)
- Escherichia coli O127:H6 (strain E2348/69 / EPEC): pnp (B7UJ59)
- Escherichia coli O139:H28 (strain E24377A / ETEC): pnp (A7ZS61)
- Escherichia coli O157:H7: pnp (Q8X9M3)
- Escherichia coli O157:H7 (strain EC4115 / EHEC): pnp (B5YS54)
- Escherichia coli O17:K52:H18 (strain UMN026 / ExPEC): pnp (B7NDF0)
- Escherichia coli O1:K1 / APEC: pnp (A1AG69)
- Escherichia coli O45:K1 (strain S88 / ExPEC): pnp (B7MB85)
- Escherichia coli O6:H1 (strain CFT073 / ATCC 700928 / UPEC): pnp (Q8FD87)
- Escherichia coli O6:K15:H31 (strain 536 / UPEC): pnp (Q0TCU5)
- Escherichia coli O7:K1 (strain IAI39 / ExPEC): pnp (B7NKN3)
- Escherichia coli O8 (strain IAI1): pnp (B7M072)
- Escherichia coli O81 (strain ED1a): pnp (B7N0U9)
- Escherichia coli O9:H4 (strain HS): pnp (A8A4Y0)
- Escherichia fergusonii (strain ATCC 35469 / DSM 13698 / CCUG 18766 / IAM 14443 / JCM 21226 / LMG 7866 / NBRC 102419 / NCTC 12128 / CDC 0568-73): pnp (B7LR33)
- Exiguobacterium artemiae (strain DSM 17290 / CCUG 55495 / CIP 109462 / JCM 13490 / 255-15) (Exiguobacterium sibiricum): pnp (B1YI57)
- Exiguobacterium sp. (strain ATCC BAA-1283 / AT1b): pnp (C4L6J6)
- Fervidobacterium nodosum (strain ATCC 35602 / DSM 5306 / Rt17-B1): pnp (A7HK24)
- Finegoldia magna (strain ATCC 29328 / DSM 20472 / WAL 2508) (Peptostreptococcus magnus): pnp (B0S1D9)
- Flavobacterium johnsoniae (strain ATCC 17061 / DSM 2064 / JCM 8514 / BCRC 14874 / CCUG 350202 / NBRC 14942 / NCIMB 11054 / UW101) (Cytophaga johnsonae): pnp (A5FJZ1)
- Flavobacterium psychrophilum (strain ATCC 49511 / DSM 21280 / CIP 103535 / JIP02/86): pnp (A6H185)
- Francisella philomiragia subsp. philomiragia (strain ATCC 25017 / CCUG 19701 / FSC 153 / O#319-036): pnp (B0TZ09)
- Francisella tularensis subsp. holarctica (strain FTNF002-00 / FTA): pnp (A7NDP3)
- Francisella tularensis subsp. holarctica (strain LVS): pnp (Q2A269)
- Francisella tularensis subsp. holarctica (strain OSU18): pnp (Q0BKU1)
- Francisella tularensis subsp. mediasiatica (strain FSC147): pnp (B2SDK7)
- Francisella tularensis subsp. novicida (strain ATCC 15482 / CCUG 33449 / U112): pnp (A0Q5I9)
- Francisella tularensis subsp. tularensis (strain FSC 198): pnp (Q14IC9)
- Francisella tularensis subsp. tularensis (strain SCHU S4 / Schu 4): pnp (Q5NGX7)
- Francisella tularensis subsp. tularensis (strain WY96-3418): pnp (A4IZA6)
- Frankia alni (strain DSM 45986 / CECT 9034 / ACN14a): pnp (Q0RDT1)
- Frankia casuarinae (strain DSM 45818 / CECT 9043 / HFP020203 / CcI3): pnp (Q2J735)
- Fusobacterium nucleatum subsp. nucleatum (strain ATCC 25586 / DSM 15643 / BCRC 10681 / CIP 101130 / JCM 8532 / KCTC 2640 / LMG 13131 / VPI 4355): pnp (Q8RIA1)
- Gemmatimonas aurantiaca (strain DSM 14586 / JCM 11422 / NBRC 100505 / T-27): pnp (C1A3Y1)
- Geobacillus kaustophilus (strain HTA426): pnp (Q5L0I2)
- Geobacillus sp. (strain WCH70): pnp (C5D9D5)
- Geobacillus thermodenitrificans (strain NG80-2): pnp (A4IME3)
- Geobacter metallireducens (strain ATCC 53774 / DSM 7210 / GS-15): pnp (Q39VA1)
- Geobacter sp. (strain M21): pnp (C6E2P5)
- Geobacter sulfurreducens (strain ATCC 51573 / DSM 12127 / PCA): pnp (Q74CS9)
- Geotalea daltonii (strain DSM 22248 / JCM 15807 / FRC-32) (Geobacter daltonii): pnp (B9M1G5)
- Geotalea uraniireducens (strain Rf4) (Geobacter uraniireducens): pnp (A5GF91)
- Gillisella ampelina (strain ATCC BAA-846 / DSM 112012 / S4) (Agrobacterium vitis): pnp (B9JYL0)
- Glaesserella parasuis serovar 5 (strain SH0165) (Haemophilus parasuis): pnp (B8F492)
- Gloeobacter violaceus (strain ATCC 29082 / PCC 7421): pnp (Q7NGM0)
- Gloeothece citriformis (strain PCC 7424) (Cyanothece sp. (strain PCC 7424)): pnp (B7KIQ3)
- Gluconacetobacter diazotrophicus (strain ATCC 49037 / DSM 5601 / CCUG 37298 / CIP 103539 / LMG 7603 / PAl5): pnp (A9HF35)
- Gluconobacter oxydans (strain 621H) (Gluconobacter suboxydans): pnp (Q5FQL9)
- Granulibacter bethesdensis (strain ATCC BAA-1260 / CGDNIH1): pnp (Q0BPK3)
- Haemophilus ducreyi (strain 35000HP / ATCC 700724): pnp (Q7VL91)
- Haemophilus influenzae (strain 86-028NP): pnp (Q4QNV7)
- Haemophilus influenzae (strain ATCC 51907 / DSM 11121 / KW20 / Rd): pnp (P44584)
- Haemophilus influenzae (strain PittEE): pnp (A5UAQ6)
- Haemophilus influenzae (strain PittGG): pnp (A5UG34)
- Hahella chejuensis (strain KCTC 2396): pnp (Q2SMK9)
- Halalkalibacterium halodurans (strain ATCC BAA-125 / DSM 18197 / FERM 7344 / JCM 9153 / C-125) (Bacillus halodurans): pnp (Q9KA83)
- Halorhodospira halophila (strain DSM 244 / SL1) (Ectothiorhodospira halophila (strain DSM 244 / SL1)): pnp (A1WXU7)
- Halothermothrix orenii (strain H 168 / OCM 544 / DSM 9562): pnp (B8CW78)
- Hamiltonella defensa subsp. Acyrthosiphon pisum (strain 5AT): pnp (C4K3E6)
- Helicobacter acinonychis (strain Sheeba): pnp (Q17VM4)
- Helicobacter hepaticus (strain ATCC 51449 / 3B1): pnp (Q7VIL0)
- Helicobacter pylori (strain ATCC 700392 / 26695) (Campylobacter pylori): pnp (O25812)
- Helicobacter pylori (strain DSM 105292 / G27): pnp (B5Z8L0)
- Helicobacter pylori (strain HPAG1): pnp (Q1CS51)
- Helicobacter pylori (strain J99 / ATCC 700824) (Campylobacter pylori J99): pnp (Q9ZK11)
- Helicobacter pylori (strain P12): pnp (B6JN53)
- Helicobacter pylori (strain Shi470): pnp (B2UUX6)
- Heliobacterium modesticaldum (strain ATCC 51547 / Ice1): pnp (B0THS2)
- Herminiimonas arsenicoxydans: pnp (A4G647)
- Herpetosiphon aurantiacus (strain ATCC 23779 / DSM 785 / 114-95): pnp (A9B8G1)
- Histophilus somni (strain 129Pt) (Haemophilus somnus): pnp (Q0I2T0)
- Histophilus somni (strain 2336) (Haemophilus somnus): pnp (B0UTJ5)
- Homo sapiens (Human): PNPT1 (Q8TCS8)
- Hydrogenobaculum sp. (strain Y04AAS1): pnp (B4U6R7)
- Hydrogenovibrio crunogenus (strain DSM 25203 / XCL-2) (Thiomicrospira crunogena): pnp (Q31GJ9)
- Hyphomonas neptunium (strain ATCC 15444): pnp (Q0BWM9)
- Idiomarina loihiensis (strain ATCC BAA-735 / DSM 15497 / L2-TR): pnp (Q5QYE1)
- Jannaschia sp. (strain CCS1): pnp (Q28K17)
- Janthinobacterium sp. (strain Marseille) (Minibacterium massiliensis): pnp (A6SY02)
- Karelsulcia muelleri (strain GWSS) (Sulcia muelleri): pnp (A8Z660)
- Kineococcus radiotolerans (strain ATCC BAA-149 / DSM 14245 / SRS30216): pnp (A6W815)
- Klebsiella pneumoniae subsp. pneumoniae (strain ATCC 700721 / MGH 78578): pnp (A6TEI3)
- Klebsiella variicola (strain 342) (Klebsiella pneumoniae): pnp (B5XSX9)
- Kocuria rhizophila (strain ATCC 9341 / DSM 348 / NBRC 103217 / DC2201): pnp (B2GKI3)
- Koribacter versatilis (strain Ellin345): pnp (Q1IQ54)
- Lachnoclostridium phytofermentans (strain ATCC 700394 / DSM 18823 / ISDg) (Clostridium phytofermentans): pnp (A9KNK6)
- Lactococcus lactis subsp. cremoris (strain MG1363): pnp (A2RMS5)
- Lactococcus lactis subsp. cremoris (strain SK11): pnp (Q02WZ5)
- Lactococcus lactis subsp. lactis (strain IL1403) (Streptococcus lactis): pnp (Q9CEI6)
- Laribacter hongkongensis (strain HLHK9): pnp (C1D8W8)
- Lawsonia intracellularis (strain PHE/MN1-00): pnp (Q1MPL7)
- Legionella pneumophila (strain Corby): pnp (A5IHU3)
- Legionella pneumophila (strain Lens): pnp (Q5WT40)
- Legionella pneumophila (strain Paris): pnp (Q5X1C7)
- Legionella pneumophila subsp. pneumophila (strain Philadelphia 1 / ATCC 33152 / DSM 7513): pnp (Q5ZRV8)
- Leifsonia xyli subsp. xyli (strain CTCB07): pnp (Q6AFQ2)
- Leptospira biflexa serovar Patoc (strain Patoc 1 / ATCC 23582 / Paris): pnp (B0SQH8)
- Leptospira biflexa serovar Patoc (strain Patoc 1 / Ames): pnp (B0SH22)

This is EC 2.7.7.8, polyribonucleotide nucleotidyltransferase.
Other names: polynucleotide phosphorylase
Class: Transferases (EC 2.-.-.-) > Transferring phosphorus-containing groups (EC 2.7.-.-) > Nucleotidyltransferases (EC 2.7.7.-)
Comments:
- ADP, IDP, GDP, UDP and CDP can act as donors. (part 1 of 2)
